Possible Homo sapiens genes, matched automatically to the figure's text: EGF, WASF1, SLC39A7, MTF1, MELTF, MYT1, GCLC, UGCG, SLC30A1

Caption: Figure 1. Schematic illustration of the second messenger signaling pathway proposed for Zn2+. Various external stimuli cause protein kinase CK2 to phosphorylate endoplasmic reticulum (ER) located zinc transporter, ZIP7 which causes the gated release of Zn2+ stored within the ER through the ZIP7 channel to create a cytosolic ‘zinc wave’. After phosphorylating its target CK2 dissociates from ZIP7 and may move into the nucleus. We postulate that elevated Zn2+ within the cytosol may selectively inhibit tyrosine phosphatases leading to prolonged tyrosine kinase activation and an observed downstream increase in pERK and pAKT resulting in cell proliferation and migration. These events, representing a short-term second messenger activity for Zn, completing within a 20 min time period, are thus temporally separated from established transcriptional impact of zinc ions which is mediated by metal transcription factor-1 (MTF-1) and is known to regulate metallothionein (MT), glutamylcysteine synthetase (GCS) and ZnT1 (SLC30A1).
Paper: Protein kinase CK2 opens the gate for zinc signaling. Kathryn M. Taylor, et al. Cell Cycle. 2012 May 15;11(10):1863-1864. PMC3359116, F1
Pathway figure: Protein kinase CK2 opens the gate for zinc signaling
